Esculin (cpd06159) in ModelSEED biochemistry

formula C15H16O9, charge 0, mass 340.0; SMILES O=c1ccc2cc(O[C@@H]3O[C@H](CO)[C@@H](O)[C@H](O)[C@H]3O)c(O)cc2o1; InChIKey XHCADAYNFIFUHF-TVKJYDDYSA-N

Synonyms: 7-hydroxy-6-cumarinyl-glucosid; Esculoside; aesculin; esculetin glukosid

KEGG C09264; MetaCyc CPD-11682, CPD-14461

Formed in:
- beta-D-Glucose + Esculetin => H2O + Esculin (rxn21119)
- UDP-glucose + Esculetin => UDP + H+ + Esculin (rxn41347)
- D-Glucose + Esculetin => H2O + Esculin (rxn48128)